MNXR110196: menth-8-en-2-ol:NAD+ oxidoreductase

Reaction: NADH (MNXM10) + (1R,4S)-isodihydrocarvone (MNXM1159) + H(+) (MNXM1) = (1R,2S,4S)-neoisodihydrocarveol (MNXM4904) + NAD(+) (MNXM8)
Mass and charge balanced.
EC numbers: 1.1.1.296 (dihydrocarveol dehydrogenase)

The same reaction in each source database:
- KEGG R06379 (menth-8-en-2-ol:NAD+ oxidoreductase): (1R,2S,4S)-Neoiso-dihydrocarveol + NAD+ <=> (1R,4S)-Iso-dihydrocarvone + NADH + H+
- MetaCyc RXN-9425: (-)-neoisodihydrocarveol + NAD+ => (-)-isodihydrocarvone + NADH + H+
- Rhea 32407: (1R,2S,4S)-neoisodihydrocarveol + NAD(+) = (1R,4S)-isodihydrocarvone + NADH + H(+)
- ModelSEED rxn39697 (menth-8-en-2-ol:NAD+ oxidoreductase): NAD + (1R,2S,4S)- Neoiso-dihydrocarveol = NADH + H+ + (1R,4S)-Iso-dihydrocarvone
